Up Regulation, SREBF2 leads to Up Regulation, Unsaturated fatty acid
Key event relationship 1371, AOP-Wiki
Upstream event: Up Regulation, SREBF2
Downstream event: Up Regulation, Unsaturated fatty acid

Part of:
- Perturbation of cholesterol and glutathione homeostasis leading to hepatotoxicity: Integrated multi-OMICS approach for building AOP (AOP 209)